ARHGEF1: innate immunity interactions
Curated in InnateDB. Organism: Homo sapiens.

- ARHGEF1 interacts with CTNNAL1 (physical association). anti tag coimmunoprecipitation, epithelial cell, embryonic kidney cell line, PMID 17952117
- ARHGEF1 physically interacts with Gna12 (physical interaction). gst pull down, kidney cell line, PMID 15746095